Reaction catalysed:
- all-trans-zeta-carotene + 2 A = all-trans-lycopene + 2 AH2
Rhea reactions: all-trans-zeta-carotene + 2 A = all-trans-lycopene + 2 AH2 (RHEA:30619)
Cofactors recorded on its proteins: FAD (1)
Pathways recorded on its proteins:
- Carotenoid biosynthesis; lycopene biosynthesis (1)

Swiss-Prot proteins (1 in 1 organisms):
- Myxococcus xanthus: carC (Q02861)

This is EC 1.3.99.26, all-trans-zeta-carotene desaturase.
Other names: 2-step phytoene desaturase; phytoene desaturase
Class: Oxidoreductases (EC 1.-.-.-) > Acting on the CH-CH group of donors (EC 1.3.-.-) > With other acceptors (EC 1.3.99.-)
Comments:
- This enzyme is involved in carotenoid biosynthesis.
